MNXR154834: Spontaneous conversion of atorvastain lactone ether glucuronide (G3) to atorvastatin-lactone in hepatocytes

Reaction: D-glucuronate + H(+) + atorvastatin lactone = Atorvastatin-lactone-ether-glucuronide / G3 + H2O
Mass and charge balanced.
Compounds:
- D-glucuronate (MNXM1105765; chebi:58720), C6H9O7, charge -1, SMILES O=C([O-])[C@H]1OC(O)[C@H](O)[C@@H](O)[C@@H]1O
- H(+) (MNXM1; mnx:PROTON), H, charge 1, SMILES [H+]
- atorvastatin lactone (MNXM744660; chebi:233896), C33H33FN2O4, charge 0, SMILES CC(C)C1=C(C(=O)NC2=CC=CC=C2)C(C2=CC=CC=C2)=C(C2=CC=C(F)C=C2)N1CC[C@@H]1C[C@@H](O)CC(=O)O1
- Atorvastatin-lactone-ether-glucuronide / G3 (MNXM744661; biggM:atvlacgluc), C39H41FN2O10, charge 0, SMILES CC(C)C1=C(C(=O)NC2=CC=CC=C2)C(C2=CC=CC=C2)=C(C2=CC=C(F)C=C2)N1CCC1CC(OC2OC(C(=O)O)C(O)C(O)C2O)CC(=O)O1
- H2O (WATER; mnx:WATER), H2O, charge 0, SMILES [H]O[H]

The same reaction in each source database:
- BiGG ATVLAChr (Spontaneous conversion of atorvastain lactone ether glucuronide (G3) to atorvastatin-lactone in hepatocytes): D-Glucuronate + Atorvastatin-lactone = H2O H2O + Atorvastatin-lactone-ether-glucuronide / G3
- VMH ATVLACGLUC_GLCAASE: Water + atorvastatin-lactone-ether-glucuronide / G3 => D-glucuronate + atorvastatin-lactone
- VMH ATVLACGLUC_GLCAASEe: Water + atorvastatin-lactone-ether-glucuronide / G3 => D-glucuronate + atorvastatin-lactone
- VMH ATVLACGLUC_GLCAASEepp: Water + atorvastatin-lactone-ether-glucuronide / G3 => D-glucuronate + atorvastatin-lactone
- VMH ATVLAChr: Water + atorvastatin-lactone-ether-glucuronide / G3 => D-glucuronate + atorvastatin-lactone
